Organism: Mus musculus
EC: 2.3.1.-, 2.3.1.51
Specific function: Exhibits acyl-CoA:lysocardiolipin acyltransferase (ALCAT) activity; catalyzes the reacylation of lyso-cardiolipin to cardiolipin (CL), a key step in CL remodeling (PubMed:15152008). Recognizes both monolysocardiolipin and dilysocardiolipin as substrates with a preference for linoleoyl-CoA and oleoyl-CoA as acyl donors (PubMed:15152008). Also exhibits 1-acyl-sn-glycerol-3-phosphate acyltransferase activity (AGPAT) activity; converts 1-acyl-sn-glycerol-3- phosphate (lysophosphatidic acid or LPA) into 1,2-diacyl-sn-glycerol-3- phosphate (phosphatidic acid or PA) by incorporating an acyl moiety at the sn-2 position of the glycerol backbone (By similarity). Possesses lysophosphatidylinositol acyltransferase (LPIAT) activity (PubMed:20668164). Possesses lysophosphatidylglycerol acyltransferase (LPGAT) activity (By similarity). Required for establishment of the hematopoietic and endothelial lineages (PubMed:17675553).
Domains: Acyltransferase (PF01553), Acyltransf_C (PF16076)

Reactions
Acyl-CoA+1-acyl-sn-glycerol 3-phosphate = Coenzyme A+1,2-diacyl-sn-glycerol 3-phosphate (experimental data)
Phosphatidate + Coenzyme A = 1-Acyl-sn-glycerol 3-phosphate + Acyl-CoA (experimental data; R02241)
Acyl-CoA+1-Acylglycerophosphoinositol = Coenzyme A+1-Phosphatidyl-D-myo-inositol (experimental data; R09034)
Acyl-CoA+1-Acyl-sn-glycero-3-phosphoglycerol = Coenzyme A+Phosphatidylglycerol (experimental data; R09036)
Acyl-CoA+Monolysocardiolipin = Coenzyme A+Cardiolipin (experimental data; R09037)
Acyl-[acyl-carrier protein] + 1-Acyl-sn-glycerol 3-phosphate = Acyl-carrier protein + Phosphatidate (experimental data; R09381)

Pathways
CDP-diacylglycerol biosynthesis; Glycerolipid metabolism (map00561); Glycerophospholipid metabolism (map00564)

Associated metabolites
lysophosphatidylinositol

Gene Ontology
Biological process: CDP-diacylglycerol biosynthetic process; phosphatidylinositol acyl-chain remodeling; multicellular organismal development; cardiolipin acyl-chain remodeling
Cellular component: endoplasmic reticulum membrane; endomembrane system; integral to membrane; cytosol; endoplasmic reticulum
Molecular function: 1-acylglycerol-3-phosphate O-acyltransferase activity; transferase activity, transferring acyl groups

References
PMID 16141072, PMID 16620771, PMID 21183079, PMID 19468303, PMID 15152008, PMID 17675553, PMID 20668164

Protein: Lysocardiolipin acyltransferase 1 (gene LCLAT1, UniProt Q3UN02, HMDBP13923); also called 1-acylglycerol-3-phosphate O-acyltransferase 8, Acyl-CoA:lysocardiolipin acyltransferase 1, 1-AGP acyltransferase 8, 1-AGPAT 8